# PIK3C3
Type: protein
Organism: Homo sapiens
Identifier: Q8NEB9
Protein name: Phosphatidylinositol 3-kinase catalytic subunit type 3

Curated causal relations that act on it:
ATG14 (Beclin 1-associated autophagy-related key regulator) up-regulates the activity of PIK3C3 by binding.
  Evidence (PMID 19270693; Mus musculus, NIH-3T3 cell): Characterization of the new proteins revealed that atg14l enhances vps34 lipid kinase activity and upregulates autophagy,

PIK3R4 (Phosphoinositide 3-kinase regulatory subunit 4) up-regulates the activity of PIK3C3 by binding.
  Evidence (PMID 27411398; Mus musculus): Vps34 PI 3-kinase activity18 is stimulated by complex formation with the protein kinase Vps15 Rab5GTP binds Vps15, enhancing Vps34 activity

PIK3R4 (Phosphoinositide 3-kinase regulatory subunit 4) up-regulates PIK3C3 by binding.
  Evidence (PMID 8999962; Homo sapiens): Recombinant p150 associated with ptdins 3-kinase in vitro in a stable manner, resulting in a 2-fold increase in lipid kinase activity.

UVRAG (UV radiation resistance-associated gene protein) up-regulates the activity of PIK3C3 by binding.
  Evidence (PMID 18843052; Homo sapiens): Although both human atg14 and uvrag interact with beclin 1 and vps34.

RAB7A (Ras-related protein Rab-7a) up-regulates the activity of PIK3C3 as a guanine nucleotide exchange factor.
  Evidence (PMID 14617358; BHK cell): The p150 adapter protein is in a complex with rab7. The hVPS34/p150 complex colocalized with rab7 on late endosomes and hVPS34 activity was dependent on nucleotide cycling of rab7

PRKD1 (Serine/threonine-protein kinase D1) up-regulates the activity of PIK3C3 by phosphorylation at Thr677 (YKVLATStKHGFMQF).
  Evidence (PMID 22095288; Homo sapiens): PKD phosphorylates Vps34, leading to activation of Vps34, phosphatydilinositol-3-phosphate formation, and autophagosome formation. Therefore, PKD phosphorylates Vps34 on multiple sites, including Thr677 within the catalytic domain.

SRC (Proto-oncogene tyrosine-protein kinase Src) up-regulates the activity of PIK3C3 by phosphorylation.
  Evidence (PMID 24582588; Homo sapiens): Given that VPS34 is activated by Src mediated tyrosine phosphorylation, we next determined if VPS34 was tyrosine phosphorylated following insulin treatment. These data indicate that VPS34 is an effector of insulin-mediated signal transduction and that Src phosphorylation of VPS34 is required for this function.

ULK1 (Serine/threonine-protein kinase ULK1) up-regulates the activity of PIK3C3 by phosphorylation.
  Evidence (PMID 29671878; Homo sapiens): In the nucleation step of autophagy, The ULK1 complex phosphorylates and activates the Beclin-1-VPS34 complex.

KLHL20 (Kelch-like protein 20) destabilizes PIK3C3 by binding.
  Evidence (PMID 26687681; Homo sapiens, HEK-293 cell): Cul3-KLHL20 Ubiquitin Ligase Governs the Turnover of ULK1 and VPS34 Complexes to Control Autophagy Termination. KLHL20 promotes ubiquitination of phagophore-residing VPS34 and Beclin-1

NRBF2 (Nuclear receptor-binding factor 2) down-regulates the activity of PIK3C3 by binding; regulator modified by phosphorylation:Ser113;Ser120.
  Evidence (PMID 28059666; Homo sapiens, U2-OS cell): NRBF2 S113 and S120 phosphorylation negatively regulates autophagy. Phosphorylated NRBF2 inhibits autophagy, preferentially binds a nonautophagic form of the PtdIns3K complex consisting of PIK3C3-PIK3R4 only, and this NRBF2-associated PtdIns3K complex has low lipid kinase activity. Phosphorylated NRBF2 inhibits autophagy, preferentially binds a nonautophagic form of the PtdIns3K complex consisting of PIK3C3-PIK3R4 only, and this NRBF2-associated PtdIns3K complex has low lipid kinase activity.

RUBCN (Run domain Beclin-1-interacting and cysteine-rich domain-containing protein) down-regulates PIK3C3 by binding.
  Evidence (PMID 19270693; Homo sapiens): The run or cysteine-rich domain of rubicon appears to be inhibitory to the binding of rubicon to beclin 1 and vps34

3-methyladenine (chemical) down-regulates PIK3C3 by chemical inhibition.
  Evidence (Other; Homo sapiens; Selleck)

LY294002 (chemical) down-regulates PIK3C3 by chemical inhibition.
  Evidence (PMID 22253445; Chlorocebus aethiops, Vero cell): From these results, we conclude that LY294002 and wortmannin inhibit SARS pseudovirus entry by targeting PI4KB and that PI4KB is involved in SARS-CoV S-mediated entry into VeroE6 cells.

wortmannin (chemical) down-regulates PIK3C3 by chemical inhibition.
  Evidence (PMID 22253445; Chlorocebus aethiops, Vero cell): From these results, we conclude that LY294002 and wortmannin inhibit SARS pseudovirus entry by targeting PI4KB and that PI4KB is involved in SARS-CoV S-mediated entry into VeroE6 cells.

CDK1 (Cyclin-dependent kinase 1) down-regulates PIK3C3 by phosphorylation at Thr159 (DGSEPTKtPGRTSST).
  Evidence (PMID 20513426; Homo sapiens): We show that vps34 is phosphorylated on thr159 by cdk1, thr159 phosphorylation negatively regulates the ptdins3 kinase activity of vps34 and autophagy

CDK5 (Cyclin-dependent kinase 5) down-regulates PIK3C3 by phosphorylation at Thr159 (DGSEPTKtPGRTSST).
  Evidence (PMID 20513426; Homo sapiens, neuron): Thr159 phosphorylation negatively regulates the ptdins3 kinase activity of vps34 and autophagy cdk5/p25, a neuronal cdk shown to play a role in alzheimer's disease, can also phosphorylate thr159 of vps34.

CDK5 (Cyclin-dependent kinase 5) down-regulates the activity of PIK3C3 by phosphorylation at Thr668 (ENLDLKLtPYKVLAT).
  Evidence (PMID 20513426; Homo sapiens, HEK-293 cell): Phosphorylation of Vps34 on Thr159 inhibits its interaction with Beclin 1. two additional amino acids in Vps34, Thr159 and Thr668, were found to be phosphorylated only after co-transfection with Cdk5/p25

Cullin 3-RBX1-Skp1 (complex: RBX1, SKP1, CUL3) destabilizes PIK3C3 by polyubiquitination.
  Evidence (PMID 26687681; Homo sapiens, HEK-293 cell): Cul3-KLHL20 Ubiquitin Ligase Governs the Turnover of ULK1 and VPS34 Complexes to Control Autophagy Termination. KLHL20 promotes ubiquitination of phagophore-residing VPS34 and Beclin-1